Fatty acid metabolism in Canis lupus familiaris (Dog) (Canis familiaris)

Class: Lipid metabolism

Member: Cytochrome P450 1A1, gene CYP1A1, UniProt P56590, EC 1.14.14.1, 4.2.1.152
  an alcohol + oxidized [NADPH--hemoprotein reductase] + H2O + H(+) => an organic molecule + reduced [NADPH--hemoprotein reductase] + O2 [RHEA:17149]
  estrone + reduced [NADPH--hemoprotein reductase] + O2 => 2-hydroxyestrone + oxidized [NADPH--hemoprotein reductase] + H2O + H(+) [RHEA:47208]
  estrone + reduced [NADPH--hemoprotein reductase] + O2 => 4-hydroxyestrone + oxidized [NADPH--hemoprotein reductase] + H2O + H(+) [RHEA:47292]
  estrone + reduced [NADPH--hemoprotein reductase] + O2 => 6alpha-hydroxyestrone + oxidized [NADPH--hemoprotein reductase] + H2O + H(+) [RHEA:47308]
  estrone + reduced [NADPH--hemoprotein reductase] + O2 => 15alpha-hydroxyestrone + oxidized [NADPH--hemoprotein reductase] + H2O + H(+) [RHEA:47312]
  estrone + reduced [NADPH--hemoprotein reductase] + O2 => 16alpha-hydroxyestrone + oxidized [NADPH--hemoprotein reductase] + H2O + H(+) [RHEA:47204]
  17beta-estradiol + reduced [NADPH--hemoprotein reductase] + O2 => 2-hydroxy-17beta-estradiol + oxidized [NADPH--hemoprotein reductase] + H2O + H(+) [RHEA:47212]
  17beta-estradiol + reduced [NADPH--hemoprotein reductase] + O2 => 4-hydroxy-17beta-estradiol + oxidized [NADPH--hemoprotein reductase] + H2O + H(+) [RHEA:47280]
  17beta-estradiol + reduced [NADPH--hemoprotein reductase] + O2 => 6alpha-hydroxy-17beta-estradiol + oxidized [NADPH--hemoprotein reductase] + H2O + H(+) [RHEA:47284]
  17beta-estradiol + reduced [NADPH--hemoprotein reductase] + O2 => 7alpha-hydroxy-17beta-estradiol + oxidized [NADPH--hemoprotein reductase] + H2O + H(+) [RHEA:47288]
  17beta-estradiol + reduced [NADPH--hemoprotein reductase] + O2 => 15alpha-hydroxy-17beta-estradiol + oxidized [NADPH--hemoprotein reductase] + H2O + H(+) [RHEA:47276]
  (5Z,8Z,11Z)-eicosatrienoate + reduced [NADPH--hemoprotein reductase] + O2 => 19-hydroxy-(5Z,8Z,11Z)-eicosatrienoate + oxidized [NADPH--hemoprotein reductase] + H2O + H(+) [RHEA:50076]
  (5Z,8Z,11Z,14Z)-eicosatetraenoate + reduced [NADPH--hemoprotein reductase] + O2 => 16-hydroxy-(5Z,8Z,11Z,14Z)-eicosatetraenoate + oxidized [NADPH--hemoprotein reductase] + H2O + H(+) [RHEA:49972]
  (5Z,8Z,11Z,14Z)-eicosatetraenoate + reduced [NADPH--hemoprotein reductase] + O2 => 17-hydroxy-(5Z,8Z,11Z,14Z)-eicosatetraenoate + oxidized [NADPH--hemoprotein reductase] + H2O + H(+) [RHEA:49968]
  (5Z,8Z,11Z,14Z)-eicosatetraenoate + reduced [NADPH--hemoprotein reductase] + O2 => 18-hydroxy-(5Z,8Z,11Z,14Z)-eicosatetraenoate + oxidized [NADPH--hemoprotein reductase] + H2O + H(+) [RHEA:39811]
  (5Z,8Z,11Z,14Z)-eicosatetraenoate + reduced [NADPH--hemoprotein reductase] + O2 => 19-hydroxy-(5Z,8Z,11Z,14Z)-eicosatetraenoate + oxidized [NADPH--hemoprotein reductase] + H2O + H(+) [RHEA:39759]
  (5Z,8Z,11Z,14Z,17Z)-eicosapentaenoate + reduced [NADPH--hemoprotein reductase] + O2 => 19-hydroxy-(5Z,8Z,11Z,14Z,17Z)-eicosapentaenoate + oxidized [NADPH--hemoprotein reductase] + H2O + H(+) [RHEA:39787]
  (5Z,8Z,11Z,14Z)-eicosatetraenoate + reduced [NADPH--hemoprotein reductase] + O2 => (8R,9S)-epoxy-(5Z,11Z,14Z)-eicosatrienoate + oxidized [NADPH--hemoprotein reductase] + H2O + H(+) [RHEA:49884]
  (5Z,8Z,11Z,14Z)-eicosatetraenoate + reduced [NADPH--hemoprotein reductase] + O2 => (11R,12S)-epoxy-(5Z,8Z,14Z)-eicosatrienoate + oxidized [NADPH--hemoprotein reductase] + H2O + H(+) [RHEA:49880]
  (5Z,8Z,11Z,14Z)-eicosatetraenoate + reduced [NADPH--hemoprotein reductase] + O2 => (14S,15R)-epoxy-(5Z,8Z,11Z)-eicosatrienoate + oxidized [NADPH--hemoprotein reductase] + H2O + H(+) [RHEA:49856]
  (5Z,8Z,11Z,14Z)-eicosatetraenoate + reduced [NADPH--hemoprotein reductase] + O2 => (14R,15S)-epoxy-(5Z,8Z,11Z)-eicosatrienoate + oxidized [NADPH--hemoprotein reductase] + H2O + H(+) [RHEA:49860]
  (5Z,8Z,11Z,14Z,17Z)-eicosapentaenoate + reduced [NADPH--hemoprotein reductase] + O2 => (17R,18S)-epoxy-(5Z,8Z,11Z,14Z)-eicosatetraenoate + oxidized [NADPH--hemoprotein reductase] + H2O + H(+) [RHEA:39779]
  (4Z,7Z,10Z,13Z,16Z,19Z)-docosahexaenoate + reduced [NADPH--hemoprotein reductase] + O2 => (19S,20R)-epoxy-(4Z,7Z,10Z,13Z,16Z)-docosapentaenoate + oxidized [NADPH--hemoprotein reductase] + H2O + H(+) [RHEA:52124]
  (4Z,7Z,10Z,13Z,16Z,19Z)-docosahexaenoate + reduced [NADPH--hemoprotein reductase] + O2 => (19R,20S)-epoxy-(4Z,7Z,10Z,13Z,16Z)-docosapentaenoate + oxidized [NADPH--hemoprotein reductase] + H2O + H(+) [RHEA:52120]
  all-trans-retinol + reduced [NADPH--hemoprotein reductase] + O2 => all-trans-retinal + oxidized [NADPH--hemoprotein reductase] + 2 H2O + H(+) [RHEA:42092]
  all-trans-retinal + reduced [NADPH--hemoprotein reductase] + O2 => all-trans-retinoate + oxidized [NADPH--hemoprotein reductase] + H2O + 2 H(+) [RHEA:42088]
  (13S)-hydroperoxy-(9Z,11E)-octadecadienoate => 13-oxo-(9Z,11E)-octadecadienoate + H2O [RHEA:48716]
  (12S)-hydroperoxy-(5Z,8Z,10E,14Z)-eicosatetraenoate => 12-oxo-(5Z,8Z,10E,14Z)-eicosatetraenoate + H2O [RHEA:37947]
  (15S)-hydroperoxy-(5Z,8Z,11Z,13E)-eicosatetraenoate => 15-oxo-(5Z,8Z,11Z,13E)-eicosatetraenoate + H2O [RHEA:48636]
  (5S)-hydroperoxy-(6E,8Z,11Z,14Z)-eicosatetraenoate => 5-oxo-(6E,8Z,11Z,14Z)-eicosatetraenoate + H2O [RHEA:48632]
  Cofactors: heme
  Location: Endoplasmic reticulum membrane; Peripheral membrane protein. Mitochondrion inner membrane; Peripheral membrane protein. Microsome membrane; Peripheral membrane protein. Cytoplasm
  Evidence for the pathway: by similarity
Member: Cytochrome P450 2E1, gene CYP2E1, UniProt Q9MZY0, EC 1.14.14.1, 1.14.13.n7
  an organic molecule + reduced [NADPH--hemoprotein reductase] + O2 => an alcohol + oxidized [NADPH--hemoprotein reductase] + H2O + H(+) [RHEA:17149]
  (5Z,8Z,11Z)-eicosatrienoate + reduced [NADPH--hemoprotein reductase] + O2 => 19-hydroxy-(5Z,8Z,11Z)-eicosatrienoate + oxidized [NADPH--hemoprotein reductase] + H2O + H(+) [RHEA:50076]
  (5Z,8Z,11Z,14Z,17Z)-eicosapentaenoate + reduced [NADPH--hemoprotein reductase] + O2 => 19-hydroxy-(5Z,8Z,11Z,14Z,17Z)-eicosapentaenoate + oxidized [NADPH--hemoprotein reductase] + H2O + H(+) [RHEA:39787]
  (4Z,7Z,10Z,13Z,16Z,19Z)-docosahexaenoate + reduced [NADPH--hemoprotein reductase] + O2 => 21-hydroxy-(4Z,7Z,10Z,13Z,16Z,19Z)-docosahexaenoate + oxidized [NADPH--hemoprotein reductase] + H2O + H(+) [RHEA:50088]
  dodecanoate + reduced [NADPH--hemoprotein reductase] + O2 => 11-hydroxydodecanoate + oxidized [NADPH--hemoprotein reductase] + H2O + H(+) [RHEA:39751]
  tetradecanoate + reduced [NADPH--hemoprotein reductase] + O2 => 13-hydroxytetradecanoate + oxidized [NADPH--hemoprotein reductase] + H2O + H(+) [RHEA:50096]
  4-nitrophenol + NADPH + O2 + H(+) => 4-nitrocatechol + NADP(+) + H2O [RHEA:26205]
  Cofactors: heme
  Regulation: The omega-1 hydroxylase activity is stimulated by cytochrome b5.
  Location: Endoplasmic reticulum membrane; Peripheral membrane protein. Microsome membrane; Peripheral membrane protein. Mitochondrion inner membrane; Peripheral membrane protein
  Evidence for the pathway: by similarity
